MNXR168004: reaction in the MetaNetX namespace

Reaction: an N-acylsphing-4-enine (MNXM1364138) + 1-hexadecanoyl-2-(9Z-octadecenoyl)-sn-glycero-3-phosphoethanolamine (MNXM734218) = an N-acylsphing-4-enine 1-phosphoethanolamine (MNXM158322) + 1-hexadecanoyl-2-(9Z-octadecenoyl)-sn-glycerol (MNXM32795)
Not balanced or not checked.
Compounds:
- an N-acylsphing-4-enine (MNXM1364138; chebi:52639), C19H36NO3*, charge 0, SMILES [*]C(=O)N[C@@H](CO)[C@H](O)/C=C/CCCCCCCCCCCCC
- 1-hexadecanoyl-2-(9Z-octadecenoyl)-sn-glycero-3-phosphoethanolamine (MNXM734218; chebi:73007), C39H76NO8P, charge 0, SMILES CCCCCCCC/C=C\CCCCCCCC(=O)O[C@H](COC(=O)CCCCCCCCCCCCCCC)COP(=O)([O-])OCC[NH3+]
- an N-acylsphing-4-enine 1-phosphoethanolamine (MNXM158322; chebi:73203), C21H42N2O6P*, charge 0, SMILES [*]C(=O)N[C@@H](COP(=O)([O-])OCC[NH3+])[C@H](O)/C=C/CCCCCCCCCCCCC
- 1-hexadecanoyl-2-(9Z-octadecenoyl)-sn-glycerol (MNXM32795; chebi:75466), C37H70O5, charge 0, SMILES CCCCCCCC/C=C\CCCCCCCC(=O)O[C@@H](CO)COC(=O)CCCCCCCCCCCCCCC

The same reaction in each source database:
- Rhea 41456: 1-hexadecanoyl-2-(9Z-octadecenoyl)-sn-glycero-3-phosphoethanolamine + an N-acylsphing-4-enine = an N-acylsphing-4-enine 1-phosphoethanolamine + 1-hexadecanoyl-2-(9Z-octadecenoyl)-sn-glycerol
